Left side:
- adenosine(4220) in 28S rRNA: GENERIC:16142; reactive part AMP residue (CHEBI:74411, position 4220)
- S-adenosyl-L-methionine [S-adenosyl-L-methionine zwitterion]: CHEBI:59789; formula C15H23N6O5S, charge 1; SMILES C[S+](CC[C@H]([NH3+])C(=O)[O-])C[C@H]1O[C@@H](n2cnc3c(N)ncnc32)[C@H](O)[C@@H]1O
Right side:
- N(6)-methyladenosine(4220) in 28S rRNA: GENERIC:16143; reactive part N(6)-methyladenosine 5'-phosphate residue (CHEBI:74449, position 4220)
- S-adenosyl-L-homocysteine [S-adenosyl-L-homocysteine zwitterion]: CHEBI:57856; formula C14H20N6O5S, charge 0; SMILES Nc1ncnc2c1ncn2[C@@H]1O[C@H](CSCC[C@H]([NH3+])C(=O)[O-])[C@@H](O)[C@H]1O
- H(+) [hydron]: CHEBI:15378; formula H, charge 1; SMILES [H+]
Reaction SMILES (left to right): *O[C@H]1[C@@H](O)[C@H](N2C=NC3=C2N=CN=C3N)O[C@@H]1COP(*)(=O)[O-].C[S+](CC[C@H]([NH3+])C(=O)[O-])C[C@H]1O[C@@H](N2C=NC3=C2N=CN=C3N)[C@H](O)[C@@H]1O>>*O[C@H]1[C@@H](O)[C@H](N2C=NC3=C(NC)N=CN=C32)O[C@@H]1COP(*)(=O)[O-].NC1=NC=NC2=C1N=CN2[C@@H]1O[C@H](CSCC[C@H]([NH3+])C(=O)[O-])[C@@H](O)[C@H]1O.[H+]
Status: approved, chemically balanced.

Enzymes curated in Swiss-Prot (6 proteins, 6 organisms):
- Homo sapiens (Human): ZCCHC4, rRNA N(6)-adenosine-methyltransferase ZCCHC4 (Q9H5U6; physiological direction left-to-right; experimental; PMID:30531910, PMID:31328227, PMID:31695039, PMID:31799605)
- Bos taurus (Bovine): ZCCHC4, rRNA N(6)-adenosine-methyltransferase ZCCHC4 (E1BGQ2; by similarity)
- Mus musculus (Mouse): Zcchc4, rRNA N(6)-adenosine-methyltransferase ZCCHC4 (Q8BKW4; by similarity)
- Rattus norvegicus (Rat): Zcchc4, rRNA N(6)-adenosine-methyltransferase ZCCHC4 (D3ZV31; by similarity)
- Xenopus laevis (African clawed frog): zcchc4, rRNA N(6)-adenosine-methyltransferase ZCCHC4 (Q6DCD7; by similarity)
- Xenopus tropicalis (Western clawed frog) (Silurana tropicalis): zcchc4, rRNA N(6)-adenosine-methyltransferase ZCCHC4 (Q66IH9; by similarity)

Literature: PMID:30531910

These participants make up RHEA:58724: adenosine(4220) in 28S rRNA + S-adenosyl-L-methionine = N(6)-methyladenosine(4220) in 28S rRNA + S-adenosyl-L-homocysteine + H(+)
Gene Ontology function: GO:0008988 rRNA (adenine-N6-)-methyltransferase activity
Specific form of: adenosine in rRNA + S-adenosyl-L-methionine = N(6)-methyladenosine in rRNA + S-adenosyl-L-homocysteine + H(+) (RHEA:58728)
